NR2C1
Type: protein
Organism: Homo sapiens
Identifier: P13056
Protein name: Nuclear receptor subfamily 2 group C member 1

Curated causal relations that act on it:
MAPK1 (Mitogen-activated protein kinase 1) down-regulates the activity of NR2C1 by phosphorylation.
  Evidence (PMID 19204783; Homo sapiens): We also reported that ERK2-phosphorylated TR2 is recruited to PML nuclear bodies (PML NBs) for its subsequent small ubiquitin-like modification (SUMOylation) and function as a potent transcriptional repressor xref , xref .